# SPHK1

Organism: Mus musculus
Source: iPTMnet
Note: the organism is that of the substrates

Substrates (acetylation sites) (1):
- Ptgs2 (prostaglandin-endoperoxide synthase 2): S565 (UniProt); PMID 29662056
